Possible Homo sapiens genes, matched automatically to the figure's text: KEAP1, NF2, MST1, LATS1, LATS2, NEDD4

Caption: Oxidative stress activates Hippo signaling pathway. Oxidative stress modulates NF2, PRX-I, cAbl, and MAPK to phosphorylate MST1/2. Simultaneously, MAPK inhibits YAP translocation. Meanwhile, GABP is inhibited by the presence of oxidative stress, which will inhibit expression of YAP/TAZ. All of these lead to the nuclear entry inhibition of YAP, which is responsible for the production of pro-proliferative and anti-apoptosis proteins. In addition, phosphorylated MST1 induces phosphorylation of FOXO3a and activates transcription of ΔNp63α, which inhibits cell migration, invasion, and metastasis. Concurrently, mild elevations in ROS activate NEDD4, which subsequently ubiquitinates LATS, thereby inhibiting its function
Paper: The Hippo Signaling Pathway, Reactive Oxygen Species Production, and Oxidative Stress: A Two-Way Traffic Regulation. Bella Amanda, et al. Cells. 2024 Nov;13(22). PMC11592687, F3
Pathway figure: Oxidative stress activates Hippo signaling pathway
